Relations of Homo sapiens ALG10 in Recon X, through Pathway Commons
These relations were computed from reaction records, so a cited paper may support only one of the underlying steps.

ALG10 catalyses a step that follows the step catalysed by ALG6 [PMID 10359825]; ALG8 [PMID 9597543, 15235028, 15710750, 16007612]; DPM1 [PMID 11420690]; DPM2 [PMID 11420690]; DPM3 [PMID 11420690]; PIGB [PMID 8861954]; PIGV [PMID 15623507]; PIGZ [PMID 15208306].
ALG10 controls consumption of dolichyl phosphate(2-).
ALG10 controls production of dolichol.